avd (ZFIN:ZDB-GENE-140205-1)
Organism: Danio rerio
Type: Gene Ontology causal activity model

Annotated activities:
- avd has biotin binding [PMID 24204770]